Cofactor biosyntheses

Organism: Oryza sativa
Source: Plant Reactome R-OSA-2867929

Parent pathway: Metabolism and regulation
Contains the pathways:
- Ascorbate biosynthesis
- Biotin biosynthesis II
- Chlorophyll a biosynthesis I
- Chlorophyll a biosynthesis II
- Chlorophyll cycle
- Flavin biosynthesis
- Folate polyglutamylation I
- Folate polyglutamylation II
- Gamma-glutamyl cycle
- Geranyldiphosphate biosynthesis
- Glutathione biosynthesis
- Glutathione redox reactions I
- Glutathione redox reactions II
- Methylerythritol phosphate pathway
- NAD biosynthesis I (from aspartate)
- Pantothenate and coenzyme A biosynthesis III
- Pantothenate biosynthesis I
- Pantothenate biosynthesis II
- Pantothenate biosynthesis III
- Phylloquinone biosynthesis
- Pyridoxal 5'-phosphate biosynthesis
- Pyridoxal 5'-phosphate salvage pathway
- Pyridoxamine anabolism
- Tetrahydrofolate biosynthesis I
- Tetrahydrofolate biosynthesis II
- Tetrapyrrole biosynthesis I
- Thiamine biosynthesis
- Trans,trans-farnesyl diphosphate biosynthesis
- Vitamin E biosynthesis

Genes (sub-pathways included) (136): ARSM2, BIO3-BIO1, CHLG, CHLP, CLA1, DXR, GLDH1, GLDH2, GME-1, GRC2, GSA, GSH1-1, GSH1-2, HEMB, HEMC, HPT1, ISPD, ISPE, ISPF, ISPG, ISPH, KPHMT1, KPHMT2, LOC4324245, LOC4340341, LOC_OS01G47350, LOC_OS01G50050.1, LOC_OS03G42730, LOC_OS04G56710.1, LOC_OS07G07260, LOC_OS08G09370.1, LOC_OS08G16570.1, LOC_OS08G44860.1, LOC_OS10G38890, LOC_OS11G18170, LOC_OS12G16200, LOC_OS12G34380, LOC_OS12G42870, LOC_Os01g16520, LOC_Os02g27340, LOC_Os03g14800, LOC_Os03g21960, LOC_Os03g24460, LOC_Os04g09810, LOC_Os04g56230, LOC_Os05g14580, LOC_Os05g18790, LOC_Os06g05100, LOC_Os09g22090, LOC_Os10g14814, LOC_Os10g32730, LOC_Os10g40200, LOC_Os11g03680, LOC_Os12g29760, MURE, OAT, Os01g0127900, Os01g0847200, Os01g0901300, Os01g0928600, Os01g0928700, Os01g0928800, Os01g0966000, Os02g0121000, Os02g0134400, Os02g0148400, Os02g0168100, Os02g0664000, Os02g0668100, Os02g0806900, Os03g0106400, Os03g0111100, Os03g0115500, Os03g0117200, Os03g0163300, Os03g0268400, Os03g0358100, Os03g0587000, Os03g0738400, Os03g0776000, Os04g0497400, Os04g0516600, Os04g0556300, Os04g0559400, Os04g0657100, Os05g0413400, Os05g0429000, Os05g0517500, Os05g0543400, Os05g0558400, Os06g0154600, Os06g0207000, Os06g0256500, Os06g0325500, Os07g0190000, Os07g0229800, Os07g0546000, Os07g0580900, Os07g0592200, Os07g0618500, Os08g0205900, Os08g0237200, Os08g0500900, Os08g0530000, Os08g0540100, Os08g0556200, Os09g0446800, Os09g0505800, Os09g0553600, Os09g0560500, Os10g0189600, Os10g0369000, Os10g0377800, Os10g0495300, Os10g0502400, Os10g0503200, Os11g0484400, Os11g0516000, Os11g0600900, Os11g0642800, Os12g0190000, Os12g0192500, Os12g0446900, Os12g0600400, PANC, PMM, QS, RIBA2, RIBA3, RIBF, SPS1, UROS, VDAC1, VTE1, VTE4, pgi
Oryza sativa Indica Group genes: OsI_20323
Oryza glaberrima genes: LOC127784391